Recon3D flux-consistent model: Propanoate metabolism
Organism: Homo sapiens
15 reactions and 43 genes.

- NAD+ + 2-Hydroxybutyrate <-> H+ + NADH + 2-Oxobutanoate in the cytosol. 2-Hydroxybutyrate:NAD+ Oxidoreductase (EC 1.1.1.27), encoded by LDHAL6B or LDHC or UEVLD or (LDHB and LDHA) or LDHA or LDHAL6A or LDHB or LDHC. PMID 10108, 21765.
- CoA + ATP + Propionate -> Propanoyl Coenzyme A + AMP + Diphosphate in the mitochondrion. Acetate Coenzyme A Ligase (AMP-Forming) (EC 6.2.1.17), encoded by ACSS1 or ACSS3. PMID 11150295. TDV-mitochondrial version JLR- also acts on propanoate AMF- made reaction to create AMP not ADP and changed EC
- NAD+ + CoA + 2-Oxobutanoate <-> NADH + CO2 + Propanoyl Coenzyme A in the mitochondrion. Ec:1.2.7.2, encoded by BCKDHA and BCKDHB and DLD and DBT. PMID 2649080, 283398, 3718468, 9381974.
- 2 Propanoyl Coenzyme A <-> CoA + 2-Methyl-3-Oxo-Valeryl Coenzyme A in the mitochondrion. Formation of 2-Methyl-3-Oxo-Valeryl Coa (EC 2.3.1.9), encoded by ACAT1. In propionic acidemia, due to block in propionyl-CoA carboxylase reaction, during non-ketotic periods, when propionyl-CoA accumulation still occurs, two molecules of this substrate may condense via the action of a beta-ketothiolase to form 2-methyl-3-oxovaleryl-CoA, resulting ultimately in the excretion of 2-methyl-3-hydroxy-valeric acid and 2-methyl-3-oxovaleric acids in the urine.
- H2O + 2-Methyl-3-Oxo-Valeryl Coenzyme A -> H+ + CoA + 2-Methyl-3-Oxo-Valerate in the mitochondrion. Formation of 2-Methyl-3-Oxo-Valerate, no gene assigned. In propionic acidemia, due to block in propionyl-CoA carboxylase reaction, during non-ketotic periods, when propionyl-CoA accumulation still occurs, two molecules of this substrate may condense via the action of a beta-ketothiolase to form 2-methyl-3-oxovaleryl-CoA, resulting ultimately in the excretion of 2-methyl-3-hydroxy-valeric acid and 2-methyl-3-oxovaleric acids in the urine.
- ATP + CoA + Propionate -> AMP + Diphosphate + Propanoyl Coenzyme A in the cytosol. Acetyl Coenzyme A Synthase (Propionate) (EC 6.2.1.16), encoded by ACSS2 or AACS or ACSS2. PMID 10843999, 12623130.
- H2O + Oxaloacetate + Propanoyl Coenzyme A -> H+ + 2-Methylcitrate + CoA in the cytosol. 2-Methylcitrate Synthase (EC 2.3.3.5), no gene assigned. PMID 426765, 4507604. NCD new EC is 2.3.3.5 - NCD
- H+ + Acetoacetate -> CO2 + Acetone in the mitochondrion. Acetoacetate Decarboxylation (Irreversible), Mitochondrial (EC 4.1.1.4), no gene assigned. TDV (Voet & Voet pg 581) Non-enzymatic decarboxylation; spontaneous reaction added "m" suffix - NCD
- NAD+ + 3-Hydroxypropionate -> H+ + NADH + 3-Oxopropanoate in the mitochondrion. 3-Hydroxypropanoate:NAD+ Oxidoreductase (EC 1.1.1.59), no gene assigned. PMID 13672942.
- NAD+ + CoA + 3-Oxopropanoate -> NADH + CO2 + Acetyl Coenzyme A in the mitochondrion. Methylmalonate-Semialdehyde Dehydrogenase (Malonic Semialdehyde), Mitochondrial (EC 1.2.1.27), encoded by ALDH6A1. PMID 10947204, 1527093, 6418146. also EC 1.2.1.18 - NCD
- ATP + CoA + Propionate -> ADP + Orthophosphate + Propanoyl Coenzyme A in the cytosol. Acetate Coenzyme A Ligase (ADP-Forming) (EC 6.2.1.13), encoded by ACSS2 or ACSS2. PMID 10843999. JLR- also acts on propanoate
- ATP + CoA + Acetoacetate -> AMP + Diphosphate + Acetoacetyl Coenzyme A in the cytosol. Acetoacetyl Coenzyme A:Acetate Coa-Transferase (EC 6.2.1.16), encoded by AACS. PMID 12623130. also EC 2.8.3.8 NCD
- H+ + NADH + 2-Methyl-3-Oxo-Valerate <-> NAD+ + 2-Methyl-3-Hydroxy-Valerate in the cytosol. Formation of 2-Methyl-3-Hydroxy-Valerate, no gene assigned. In propionic acidemia, due to block in propionyl-CoA carboxylase reaction, during non-ketotic periods, when propionyl-CoA accumulation still occurs, two molecules of this substrate may condense via the action of a beta-ketothiolase to form 2-methyl-3-oxovaleryl-CoA, resulting ultimately in the excretion of 2-methyl-3-hydroxy-valeric acid and 2-methyl-3-oxovaleric acids in the urine.
- 2 H+ + NADPH + Malonyl Coenzyme A <-> H2O + NADP+ + 3-Oxopropionyl Coenzyme A in the mitochondrion. 3-Oxopropionyl Coenzyme A:NAD+ Oxidoreductase (EC 1.14.14.1), no gene assigned. KEGG R00744.
- NADP+ + 3-Hydroxypropanoyl Coenzyme A <-> H+ + NADPH + 3-Oxopropionyl Coenzyme A in the mitochondrion. HMR 9804 (EC 1.1.1.-), encoded by HSD17B14 or HSD3B7 or DHRS2 or HTATIP2 or HSD17B8 or RDH10 or MDH1B or RDH12 or CBR4 or CTBP1 or RDH13 or BDH2 or HSD11B1L or SDR9C7 or SDR16C5 or HSD11B2 or SDR42E2 or SDR42E1 or WWOX or AKR1C1 or AKR1C8 or ADH5 or AKR1B10 or HSD17B11 or AKR1C4 or HSD17B8 or HSD17B8 or AKR1B15 or HSD17B8 or HSD17B8 or HSD17B8 or RDH14. KEGG R04919.